Pathway: coenzyme A biosynthesis
Organism: Burkholderia pseudomallei (strain 1710b)

Class: Cofactor biosynthesis

Sub-pathway: CoA from (R)-pantothenate
Step 4 of 5: Phosphopantetheine adenylyltransferase, gene coaD (BURPS1710b_0748), UniProt Q3JW91, EC 2.7.7.3
  (R)-4'-phosphopantetheine + ATP + H(+) = 3'-dephospho-CoA + diphosphate [RHEA:19801]
  Cofactors: Mg(2+)
  Location: Cytoplasm
  Evidence for the pathway: by sequence model
Step 5 of 5: Dephospho-CoA kinase, gene coaE (BURPS1710b_3530), UniProt Q3JNF3, EC 2.7.1.24
  3'-dephospho-CoA + ATP = ADP + CoA + H(+) [RHEA:18245]
  Location: Cytoplasm
  Evidence for the pathway: by sequence model
